Organism: Homo sapiens

Ligands in cell-cell communication lists:
1. (-)-Morphine: listed by MetaLinksDB; metabolite binding; score 428
2. 2-Arachidonyl Glycerol ether: listed by MetaLinksDB; metabolite binding; score 205
3. AGT (Angiotensinogen): listed by NicheNet v1; predicted
4. AVP (Vasopressin-neurophysin 2-copeptin): listed by NicheNet v1; predicted
5. Acetaldehyde: listed by MetaLinksDB; metabolite binding; score 322
6. Acetylcholine: listed by MetaLinksDB; metabolite activation; score 921
7. Adenosine: listed by MetaLinksDB; metabolite binding; score 237
8. Alfentanil: listed by MetaLinksDB; metabolite binding; score 273
9. Amitriptyline: listed by MetaLinksDB; metabolite binding; score 286
10. Amoxapine: listed by MetaLinksDB; metabolite binding; score 214
11. Amphetamine: listed by MetaLinksDB; metabolite binding; score 275
12. Anandamide: listed by MetaLinksDB; metabolite binding; score 211
13. CCK (Cholecystokinin): listed by NicheNet v1; predicted
14. Carvedilol: listed by MetaLinksDB; metabolite binding; score 274
15. Chlorpromazine: listed by MetaLinksDB; metabolite binding; score 267
16. Ciprofloxacin: listed by MetaLinksDB; metabolite binding; score 282
17. Clenbuterol: listed by MetaLinksDB; metabolite binding; score 276
18. Cyclohexylamine: listed by MetaLinksDB; metabolite binding; score 367
19. D-Mannose: listed by MetaLinksDB; metabolite binding; score 322
20. Desipramine: listed by MetaLinksDB; metabolite binding; score 280
21. Dopamine: listed by MetaLinksDB; metabolite binding; score 491
22. EDN1 (Endothelin-1): listed by NicheNet v1; predicted
23. EDN2 (Endothelin-2): listed by NicheNet v1; predicted
24. EDN3 (Endothelin-3): listed by NicheNet v1; predicted
25. F2 (Prothrombin): listed by NicheNet v1; predicted
26. GAST (Gastrin): listed by NicheNet v1; predicted
27. GCG (Pro-glucagon): listed by NicheNet v1; predicted
28. GHRL (Appetite-regulating hormone): listed by NicheNet v1; predicted
29. GNRH1 (Progonadoliberin-1): listed by NicheNet v1; predicted
30. GRP (Gastrin-releasing peptide): listed by NicheNet v1; predicted
31. Glycine: listed by MetaLinksDB; metabolite binding; score 351
32. HCRT (Hypocretin neuropeptide precursor): listed by NicheNet v1; predicted
33. Histamine: listed by MetaLinksDB; metabolite binding; score 935; metabolite activation
34. NMB (Neuromedin-B): listed by NicheNet v1; predicted
35. NPFF (Pro-FMRFamide-related neuropeptide FF): listed by NicheNet v1; predicted
36. NTS (Neurotensin/neuromedin N): listed by NicheNet v1; predicted
37. Norepinephrine: listed by MetaLinksDB; metabolite binding; score 929
38. Nortriptyline: listed by MetaLinksDB; metabolite binding; score 286
39. OXT (Oxytocin-neurophysin 1 proprotein): listed by NicheNet v1; predicted
40. Oxymetazoline: listed by MetaLinksDB; metabolite binding; score 270
41. PA(16:0/16:0): listed by MetaLinksDB; metabolite binding; score 322
42. PE(16:0/16:0): listed by MetaLinksDB; metabolite binding; score 322
43. PMCH (Pro-MCH): listed by NicheNet v1; predicted
44. PROK1 (Prokineticin-1): listed by NicheNet v1; predicted
45. Palmitic acid: listed by MetaLinksDB; metabolite binding; score 945; metabolite activation
46. Polyoxyethylene 40 monostearate: listed by MetaLinksDB; metabolite binding; score 287
47. Prazosin: listed by MetaLinksDB; metabolite binding; score 366
48. Prostaglandin E1: listed by MetaLinksDB; metabolite binding; score 271
49. Prostaglandin E2: listed by MetaLinksDB; metabolite binding; score 928
50. QRFP (Orexigenic neuropeptide QRFP): listed by NicheNet v1; predicted
51. Retinal: listed by MetaLinksDB; metabolite binding; score 834
52. SAA1 (Serum amyloid A-1 protein): listed by NicheNet v1; predicted
53. Serotonin: listed by MetaLinksDB; metabolite binding; score 936
54. TRH (Pro-thyrotropin-releasing hormone): listed by NicheNet v1; predicted
55. Tamsulosin: listed by MetaLinksDB; metabolite binding; score 325
56. Thioproperazine: listed by MetaLinksDB; metabolite binding; score 275
57. Thromboxane A2: listed by MetaLinksDB; metabolite inhibition; score 921
58. Thymidine: listed by MetaLinksDB; metabolite binding; score 205
59. Trazodone: listed by MetaLinksDB; metabolite binding; score 209
60. Trehalose: listed by MetaLinksDB; metabolite binding; score 322
61. UTS2 (Urotensin-2): listed by NicheNet v1; predicted
62. UTS2B (Urotensin-2B): listed by NicheNet v1; predicted
63. Uridine 5'-diphosphate: listed by MetaLinksDB; metabolite binding; score 917
64. Valsartan: listed by MetaLinksDB; metabolite binding; score 417; metabolite activation
65. XCL1 (Lymphotactin): listed by NicheNet v1; predicted
66. XCL2 (Cytokine SCM-1 beta): listed by NicheNet v1; predicted
67. beta-Ionone: listed by MetaLinksDB; metabolite binding; score 322

Receptor: OPN4
Protein name: Melanopsin